Rhob: innate immunity interactions
Curated in InnateDB. Organism: Mus musculus.

Rhob interacts with Ppp2ca (physical association). pull down, fibroblast, embryonic fibroblast cell line, PMID 17163575